GPCR Canonical Signaling Pathways
Inflammatory Mediators Alter the Astrocyte Transcriptome and Calcium Signaling Elicited by Multiple G-Protein-Coupled Receptors. Mary E. Hamby, et al. J Neurosci. 2012 Oct 17;32(42):14489-14510. PMC3518872, Figure 6

GPCR Canonical Signaling Pathways. A–C, Schematic diagrams of three significantly altered GPCR Canonical Signaling Pathways identified using Ingenuity Pathway Analysis software (IPA; Ingenuity) as being affected by TGF-β1+LPS+IFNγ-treatment of astrocytes. As selected from , these pathways are α-Adrenergic Signaling (A), Endothelin-1 Signaling (B), and P2Y Signaling (C). Molecules are indicated by standard abbreviations. Relative changes in gene expression are depicted by gradated shades of color coding: red, up; green, down; white, no change. Direct and indirect interactions between molecules are depicted by solid and dotted lines, respectively.

Possible Homo sapiens genes, matched automatically to the figure's text: ADRA2A, CAMK4, GRB2, SRC, GAB1
